Fatty acid antiepileptic
KEGG drug group DG02035
Also called: Fatty acid anticonvulsant

[Class]
* Neuropsychiatric agent
* DG03199  Antiepileptic agent

[Members]
* Valproic acid
* D00399  Valproic acid (USP)  <US>
* D00304  Divalproex sodium (USP); Valproate semisodium (INN)  <US>
* D00710  Valproate sodium (USAN); Sodium valproate (JP18)  <JP/US>
* D08667  Calcium valproate
* D02766  Valpromide (INN)
* D02718  Valrocemide (USAN/INN)
* D04637  Isovaleramide (USAN)
* D05033  Milacemide hydrochloride (USAN)
